# NtrC - Various betaproteobacteria

Organism: Various betaproteobacteria
Source: RegPrecise 3
Regulator type: Transcription factor
Regulation mode: activator (repressor)
Genomes: Thiobacillus denitrificans (8 genes); Azoarcus sp. EbN1 (10 genes); Dechloromonas aromatica RCB (12 genes); Thauera sp. MZ1T (12 genes); Chromobacterium violaceum ATCC 12472 (6 genes); Methylobacillus flagellatus KT (6 genes); Methylophilales bacterium HTCC2181 (7 genes); Laribacter hongkongensis HLHK9 (1 genes); Methylotenera mobilis JLW8 (13 genes)
Most common sites: CGCACTTCGGCGGTGCA, TGCACCAAGACGGGGCA, CGCCCTATAATGGAGCG, CGCACCAATTTGCGGCG, CGCACCGTTCCGGTGCA, CGCACCAAAAAAGTGCA

Regulated gene orthologs, most conserved first:
- glnA (Glutamine synthetase type I (EC 6.3.1.2)): 9 of 9 genomes (Tbd_2503, ebA4121, Daro_3763, Tmz1t_3648, CV3589, Mfla_2447, MB2181_01610, LHK_01876, Mmol_2138)
- ntrB (Nitrogen regulation protein NR(II) (EC 2.7.3.-)): 8 of 9 genomes (Tbd_2501, ebA4117, Daro_3759, Tmz1t_3650, CV3591, Mfla_2449, MB2181_01605, Mmol_2140)
- ntrC (Nitrogen regulation protein NR(I), Fis family): 8 of 9 genomes (Tbd_2500, ebA4116, Daro_3758, Tmz1t_3651, CV3592, Mfla_2450, MB2181_01600, Mmol_2141)
- ntrZ (Conserved hypothetical signal peptide protein): 7 of 9 genomes (Tbd_2502, ebA4118, Daro_3762, Tmz1t_3649, CV3590, Mfla_2448, Mmol_2139)
- glnK (Nitrogen regulatory protein P-II): 7 of 9 genomes (ebB95, Daro_0053, Tmz1t_0594, CV4002, Mfla_0433, MB2181_01250, Mmol_2290)
- amtB (Ammonium transporter): 7 of 9 genomes (ebA3151, Daro_0054, Tmz1t_0593, CV4003, Mfla_0434, MB2181_01255, Mmol_2291)
- amtB2 (Ammonium transporter): 6 of 9 genomes (Tbd_1701, ebA4609, Daro_3703, Tmz1t_0457, MB2181_03520, Mmol_1494)
- CHP02001 (Conserved hypothetical protein CHP02001): 5 of 9 genomes (ebA3154, Daro_0052, Tmz1t_0595, MB2181_01245, Mmol_2289)
- nasD (Nitrite reductase, large subunit (EC 1.7.1.4)): 4 of 9 genomes (Tbd_2309, Daro_0816, Tmz1t_1142, Mmol_1652)
- nasE (Nitrite reductase, small subunit (EC 1.7.1.4)): 4 of 9 genomes (Tbd_2308, Daro_0817, Tmz1t_1143, Mmol_1649)
- nasA (Assimilatory nitrate reductase, large subunit (EC:1.7.99.4)): 2 of 9 genomes (Tbd_2310, Mmol_1648)
- gltB (Glutamate synthase, large chain (EC 1.4.1.13)): 2 of 9 genomes (ebA2252, Tmz1t_0842)
- gltD (Glutamate synthase, small chain (EC 1.4.1.13)): 2 of 9 genomes (ebA2251, Tmz1t_0843)
- narK (Nitrate/nitrite antiporter): 2 of 9 genomes (Daro_0819, Mmol_1651)
- Daro_0818 (Hypothetical protein): 1 of 9 genomes (Daro_0818)
- pkn (Probable serine/threonine-protein kinase SCO3848): 1 of 9 genomes (Mmol_1650)

Biological process: Nitrogen assimilation
Effector: Phosphorylated NtrB, signal histidine kinase
Regulator family: Fis
